cyclohexane-1,2-diol dehydrogenase
Rhea reaction RHEA:18141

Enzyme classification: EC 1.1.1.174, cyclohexane-1,2-diol dehydrogenase
Equation: trans-cyclohexane-1,2-diol + NAD(+) = 2-hydroxycyclohexan-1-one + NADH + H(+)
Participants:
- trans-cyclohexane-1,2-diol: CHEBI:16931; formula C6H12O2, charge 0; SMILES O[C@@H]1CCCC[C@H]1O
- NAD(+) [NAD(1−)]: CHEBI:57540; formula C21H26N7O14P2, charge -1; SMILES NC(=O)c1ccc[n+]([C@@H]2O[C@H](COP(=O)([O-])OP(=O)([O-])OC[C@H]3O[C@@H](n4cnc5c(N)ncnc54)[C@H](O)[C@@H]3O)[C@@H](O)[C@H]2O)c1
- 2-hydroxycyclohexan-1-one: CHEBI:17878; formula C6H10O2, charge 0; SMILES O=C1CCCCC1O
- NADH [NADH(2−)]: CHEBI:57945; formula C21H27N7O14P2, charge -2; SMILES NC(=O)C1=CN([C@@H]2O[C@H](COP(=O)([O-])OP(=O)([O-])OC[C@H]3O[C@@H](n4cnc5c(N)ncnc54)[C@H](O)[C@@H]3O)[C@@H](O)[C@H]2O)C=CC1
- H(+) [hydron]: CHEBI:15378; formula H, charge 1; SMILES [H+]
Reaction SMILES (left to right): O[C@@H]1CCCC[C@H]1O.NC(=O)C1=CC=C[N+]([C@@H]2O[C@H](COP(=O)([O-])OP(=O)([O-])OC[C@H]3O[C@@H](N4C=NC5=C4N=CN=C5N)[C@H](O)[C@@H]3O)[C@@H](O)[C@H]2O)=C1>>O=C1CCCCC1O.NC(=O)C1=CN([C@@H]2O[C@H](COP(=O)([O-])OP(=O)([O-])OC[C@H]3O[C@@H](N4C=NC5=C4N=CN=C5N)[C@H](O)[C@@H]3O)[C@@H](O)[C@H]2O)C=CC1.[H+]
Status: approved, chemically balanced.
Gene Ontology function: GO:0047795 cyclohexane-1,2-diol dehydrogenase activity
Cross-references: MetaCyc CYCLOHEXANE-12-DIOL-DEHYDROGENASE-RXN; KEGG R03279
Specific form of: a secondary alcohol + NAD(+) = a ketone + NADH + H(+) (RHEA:10740)

Literature: PMID:856571
